Pathway figure: Ferroptosis activates immune-inflammatory responses through multiple mechanisms: 1
Paper: Recent advances in the interaction of ferroptosis and immune-mediated inflammation in cardiovascular disease: mechanisms and therapeutic potential. Zhihao Wang, et al. Front Immunol. 2025 Nov 27;16(NA). PMC12695618, F1
Candidate Homo sapiens genes, from OCR of the figure and alias matching: TLR4, HMGB1, TF, MYD88, NLRP3, DEPTOR

Caption: Ferroptosis activates immune-inflammatory responses through multiple mechanisms: 1. Release of DAMPs: HMGB1, a prototypical DAMP, translocates from the nucleus to the cytoplasm and is subsequently released into the extracellular space during ferroptosis. The binding of HMGB1 to TLR4 activates the IKK complex via the MyD88-dependent pathway, which in turn activates NF-κB. Activated NF-κB translocates to the nucleus, initiating the transcription of pro-inflammatory cytokines. 2. Iron ion–mediated inflammation: Free iron catalyzes the formation of hydroxyl radicals through the Fenton reaction, directly causing cellular damage and activating NLRP3 inflammasomes. This activation promotes the maturation and secretion of IL-1β in the macrophages. 3. OxPLs promote macrophage M1 polarization: OxPLs interact with inflammasome components to induce the assembly and activation of NLRP3 inflammasomes. Activated NLRP3 recruits and activates caspase-1, which cleaves pro–IL-1β into its mature form. In addition, OxPLs inhibit AMPK activity and enhance mTORC1 signaling, leading to the upregulation of pro-inflammatory cytokine expression. This figure was created using BioRender (biorender.com)
